RHEA:29955: thymidine(in) + H(+)(in) = thymidine(out) + H(+)(out)

Participants:
- thymidine (inside): CHEBI:17748; formula C10H14N2O5, charge 0; SMILES Cc1cn([C@H]2C[C@H](O)[C@@H](CO)O2)c(=O)[nH]c1=O
- H(+) [hydron] (inside): CHEBI:15378; formula H, charge 1; SMILES [H+]
- thymidine (outside): CHEBI:17748; formula C10H14N2O5, charge 0; SMILES Cc1cn([C@H]2C[C@H](O)[C@@H](CO)O2)c(=O)[nH]c1=O
- H(+) [hydron] (outside): CHEBI:15378; formula H, charge 1; SMILES [H+]
Reaction SMILES (left to right): CC1=CN([C@H]2C[C@H](O)[C@@H](CO)O2)C(=O)NC1=O.[H+]>>CC1=CN([C@H]2C[C@H](O)[C@@H](CO)O2)C(=O)NC1=O.[H+]
Status: approved, transport across a membrane, chemically balanced.
Cross-references: EcoCyc TRANS-RXN-108H; MetaCyc TRANS-RXN-108H

Enzymes curated in Swiss-Prot (3 proteins, 2 organisms):
- Escherichia coli (strain K12): nupC, Nucleoside permease NupC (P0AFF2; experimental; PMID:14668133); nupG, Nucleoside permease NupG (P0AFF4; experimental; PMID:15513740, PMID:374403)
- Escherichia coli O6:H1 (strain CFT073 / ATCC 700928 / UPEC): nupC, Nucleoside permease NupC (P0AFF3; by similarity)

Literature: PMID:14668133, PMID:15513740
